Ritonavir
Mus musculus, Comparative Toxicogenomics Database, MeSH D019438

Ritonavir results in increased expression of protein:
- Il6, Tnf (PMID 15865214)
- Prkca (PMID 22020176)

Ritonavir results in increased expression of mRNA:
- Il6, Tnf (PMID 15865214)

Ritonavir results in decreased expression of mRNA:
- Adipoq (PMID 15865214)

Ritonavir results in decreased expression of protein:
- Adipoq (PMID 15865214)

Ritonavir results in increased phosphorylation of protein:
- Akt1 (PMID 36198369)

Ritonavir affects the expression of mRNA:
- Lpl (PMID 11741158)

Ritonavir results in increased activity of protein:
- Prkca (PMID 22020176)

Interactions in context:
- Rosiglitazone inhibits the reaction [Ritonavir results in decreased secretion of ADIPOQ protein] (PMID 15865214)
- Ritonavir inhibits the reaction [[INS1 protein co-treated with 1-Methyl-3-isobutylxanthine co-treated with Dexamethasone] results in increased expression of CEBPA protein] (PMID 11101056)
- Ritonavir promotes the reaction [[INS1 protein co-treated with Dexamethasone co-treated with 1-Methyl-3-isobutylxanthine] results in increased expression of GPD1 protein] (PMID 11101056)
- HSP90AA1 protein affects the susceptibility to Ritonavir (PMID 16551874)
- Rosiglitazone inhibits the reaction [Ritonavir results in increased expression of IL6 mRNA] (PMID 15865214)
- Ritonavir inhibits the reaction [[INS1 protein co-treated with 1-Methyl-3-isobutylxanthine co-treated with Dexamethasone] results in increased expression of PPARG protein] (PMID 11101056)
- Ritonavir promotes the reaction [[INS1 protein co-treated with Dexamethasone co-treated with 1-Methyl-3-isobutylxanthine] results in increased expression of SREBF1 protein] (PMID 11101056)
- Ritonavir binds to and affects the localization of PRKCA protein (PMID 22020176)
- Rosiglitazone inhibits the reaction [Ritonavir results in increased expression of TNF mRNA] (PMID 15865214)

Effects on cell and tissue processes:
- Ritonavir promotes the reaction [[INS1 protein co-treated with Dexamethasone co-treated with 1-Methyl-3-isobutylxanthine] results in increased adipose tissue development], in 3T3-L1 Cells (PMID 11101056)
- Ritonavir results in decreased adipose tissue development, in Swiss 3T3 Cells (PMID 11741158)
- Ritonavir results in decreased adipose tissue development, in Adipocytes, Cell Line (PMID 15865214)
- Ritonavir results in decreased lipid catabolic process, in Plasma (PMID 16269669)
- Ritonavir results in increased negative regulation of cell growth, in Spermatozoa (PMID 36198369)
- Ritonavir results in increased negative regulation of cell population proliferation, in Spermatozoa (PMID 36198369)
- Ritonavir results in decreased spermatid development, in Spermatozoa (PMID 36198369)
- Ritonavir results in decreased spermatogenesis, in Spermatozoa (PMID 36198369)
- Ritonavir results in decreased sperm motility, in Spermatozoa (PMID 36198369)
- Ritonavir results in decreased xenobiotic metabolic process, in Plasma (PMID 24488374)
- [Ritonavir results in decreased xenobiotic metabolic process] which results in increased abundance of Docetaxel, in Plasma (PMID 24488374)
